Curated chemical-gene interactions, Comparative Toxicogenomics Database
Organism: Homo sapiens

The compound binds to protein:
- CAT (PMID 32278787)

Interactions in context:
- CYP1A2 protein results in increased chemical synthesis of the compound (PMID 9733665)
- CYP1A2 protein results in increased hydroxylation of the compound (PMID 9047321)
- CYP2A6 protein results in increased chemical synthesis of the compound (PMID 9733665)
- CYP2B6 protein results in increased chemical synthesis of the compound (PMID 9733665)
- CYP2B6 protein results in increased hydroxylation of the compound (PMID 12167570, 9047321)
- CYP2C18 protein results in increased chemical synthesis of the compound (PMID 9733665)
- CYP2C19 protein results in increased chemical synthesis of the compound (PMID 9714305, 9733665)
- CYP2C19 protein results in increased hydroxylation of the compound (PMID 9714305)
- CYP2C9 protein results in increased chemical synthesis of the compound (PMID 9733665)
- CYP2D6 protein results in increased hydroxylation of the compound (PMID 9047321)
- CYP2E1 protein results in increased hydroxylation of the compound (PMID 9047321)
- CYP3A4 protein results in increased hydroxylation of the compound (PMID 12167570, 9047321, 9714305)
- CYP3A5 protein results in increased hydroxylation of the compound (PMID 12167570)

Compound: 1,1,1-trichloro-2-(4-hydroxyphenyl)-2-(4-methoxyphenyl)ethane (MeSH C495657)
